Caption: The synthesis pathway of copolymer in three stages: (top row) PMA-OH synthesis with radical thiol-ene addition and maleic anhydride (MA) polymerization, (middle row) βCD-g-PMA-OH synthesis by βCD-grafting with MA ring opening, and (bottom row) βCD-g-PMA-co-PLGA preparation with ring opening of lactide and glycolide.
Paper: Co-delivery of doxorubicin and conferone by novel pH-responsive β-cyclodextrin grafted micelles triggers apoptosis of metastatic human breast cancer cells. Akram Rahmani, et al. Sci Rep. 2021;11:21425. PMC8563731, F2
Pathway figure: Co-delivery of doxorubicin and conferone by novel pH-responsive Beta-cyclodextrin grafted micelles triggers apoptosis of metastatic human breast cancer cells
